Pathway: CTP biosynthesis via de novo pathway
Organism: Pseudomonas fluorescens (strain Pf0-1)

Class: Pyrimidine metabolism

Sub-pathway: UDP from UMP (UMPK route)
Step 1 of 1: Uridylate kinase, gene pyrH (Pfl01_1103), UniProt Q3KHB0, EC 2.7.4.22
  UMP + ATP = UDP + ADP [RHEA:24400]
  Regulation: Inhibited by UTP.
  Location: Cytoplasm
  Evidence for the pathway: by sequence model

Sub-pathway: CTP from UDP
Step 2 of 2: CTP synthase, gene pyrG (Pfl01_1119), UniProt Q3KH94, EC 6.3.4.2
  UTP + L-glutamine + ATP + H2O = CTP + L-glutamate + ADP + phosphate + 2 H(+) [RHEA:26426]
  L-glutamine + H2O = L-glutamate + NH4(+) [RHEA:15889]
  UTP + NH4(+) + ATP = CTP + ADP + phosphate + 2 H(+) [RHEA:16597]
  Regulation: Allosterically activated by GTP, when glutamine is the substrate; GTP has no effect on the reaction when ammonia is the substrate. The allosteric effector GTP functions by stabilizing the protein conformation that binds the tetrahedral intermediate(s) formed during glutamine hydrolysis. Inhibited by the product CTP, via allosteric rather than competitive inhibition.
  Evidence for the pathway: by sequence model
